ADPRS (Homo sapiens): relations recorded in Comparative Toxicogenomics Database

ADPRS controls consumption of 2''-O-acetyl-ADP-D-ribose [PMID 21498885]; ADP-D-ribose [PMID 21498885].
ADPRS is affected by 17beta-estradiol [PMID 22574217]; 2-palmitoylglycerol [PMID 37199045]; ADP-D-ribose [PMID 21498885]; Delta(9)-tetrahydrocannabinol [PMID 29691375]; N(alpha)-methyl-L-tryptophan [PMID 31054353]; aristolochic acid A [PMID 33212167]; benzene [PMID 19162166]; benzo[a]pyrene [PMID 27901495]; bisphenol A [PMID 33376534]; cadmium dichloride [PMID 24527689]; copper(II) sulfate [PMID 19549813]; crocidolite asbestos [PMID 29523930]; cyclosporin A [PMID 20106945, 25562108]; cylindrospermopsin [PMID 24921660]; ivermectin [PMID 32959892]; leflunomide [PMID 28988120, 29427785]; sunitinib [PMID 31533062]; valproic acid [PMID 29154799].